MNXR198401: Uridine hydrolase

Reaction: uridine (MNXM1103104) + H2O (WATER) = D-ribose (MNXM1108051) + uracil (MNXM1368456)
Mass and charge balanced.
Compounds:
- uridine (MNXM1103104; chebi:16704), C9H12N2O6, charge 0, SMILES O=C1C=CN([C@@H]2O[C@H](CO)[C@@H](O)[C@H]2O)C(=O)N1
- H2O (WATER; mnx:WATER), H2O, charge 0, SMILES [H]O[H]
- D-ribose (MNXM1108051; chebi:47013), C5H10O5, charge 0, SMILES OC[C@H]1OC(O)[C@H](O)[C@@H]1O
- uracil (MNXM1368456; chebi:17568), C4H4N2O2, charge 0, SMILES O=C1C=CNC(=O)N1
EC numbers: 3.2.2.3 (uridine nucleosidase); 3.2.2.8 (ribosylpyrimidine nucleosidase)

The same reaction in each source database:
- BiGG URIH (Uridine hydrolase): D-Ribose + Uracil = H2O H2O + Uridine
- KEGG R01080 (uridine ribohydrolase): Uridine + H2O <=> Uracil + D-Ribose
- MetaCyc URIDINE-NUCLEOSIDASE-RXN: uridine + H2O => D-ribofuranose + uracil
- Rhea 15577: uridine + H2O = D-ribose + uracil
- SABIO-RK 472: H2O + Uridine = Uracil + D-Ribose
